RHEA:75387: queuosine 5'-phosphate + H2O = queuine + D-ribose 5-phosphate

Participants:
- queuosine 5'-phosphate [queuosine 5'-phosphate(2−)]: CHEBI:194371; formula C17H22N5O10P, charge -2; SMILES Nc1nc2c(c(CN[C@H]3C=C[C@H](O)[C@@H]3O)cn2[C@@H]2O[C@H](COP(=O)([O-])[O-])[C@@H](O)[C@H]2O)c(=O)[nH]1
- H2O [water]: CHEBI:15377; formula H2O, charge 0; SMILES O
- queuine: CHEBI:17433; formula C12H15N5O3, charge 0; SMILES Nc1nc2[nH]cc(CN[C@H]3C=C[C@H](O)[C@@H]3O)c2c(=O)[nH]1
- D-ribose 5-phosphate [D-ribofuranose 5-phosphate(2−)]: CHEBI:78346; formula C5H9O8P, charge -2; SMILES O=P([O-])([O-])OC[C@H]1OC(O)[C@H](O)[C@@H]1O
Reaction SMILES (left to right): NC1=NC2=C(C(=O)N1)C(CN[C@H]1C=C[C@H](O)[C@@H]1O)=CN2[C@@H]1O[C@H](COP(=O)([O-])[O-])[C@@H](O)[C@H]1O.[H]O[H]>>NC1=NC2=C(C(=O)N1)C(CN[C@H]1C=C[C@H](O)[C@@H]1O)=CN2.O=P([O-])([O-])OC[C@H]1OC(O)[C@H](O)[C@@H]1O
Status: approved, chemically balanced.
Gene Ontology function: GO:0106432 queuosine nucleosidase activity
Cross-references: Reactome R-HSA-9942295.1

Enzymes curated in Swiss-Prot (7 proteins, 7 organisms):
- Homo sapiens (Human): QNG1, Queuosine 5'-phosphate N-glycosylase/hydrolase (Q5T6V5; physiological direction left-to-right; experimental; PMID:36610787)
- Sphaerobacter thermophilus (strain ATCC 49802 / DSM 20745 / KCCM 41009 / NCIMB 13125 / S 6022): qng1, Queuosine 5'-phosphate N-glycosylase/hydrolase (D1C7A6; physiological direction left-to-right; experimental; PMID:36610787)
- Bos taurus (Bovine): QNG1, Queuosine 5'-phosphate N-glycosylase/hydrolase (Q1JP73; physiological direction left-to-right; by similarity)
- Dictyostelium discoideum (Social amoeba): DDB_G0288723, Queuosine 5'-phosphate N-glycosylase/hydrolase (Q54II8; physiological direction left-to-right; by similarity)
- Mus musculus (Mouse): QNG1, Queuosine 5'-phosphate N-glycosylase/hydrolase (G3X8U3; physiological direction left-to-right; by similarity)
- Nematostella vectensis (Starlet sea anemone): v1g230591, Queuosine 5'-phosphate N-glycosylase/hydrolase (A7SNN9; physiological direction left-to-right; by similarity)
- Schizosaccharomyces pombe (strain 972 / ATCC 24843) (Fission yeast): SPAC589.05c, Queuosine 5'-phosphate N-glycosylase/hydrolase (Q9HDZ9; physiological direction left-to-right; by similarity)

Literature: PMID:36610787
